Organism: Pseudomonas syringae pv. tomato (strain ATCC BAA-871 / DC3000)

Sub-pathway: (R)-pantoate from 3-methyl-2-oxobutanoate
Step 1 of 2: 3-methyl-2-oxobutanoate hydroxymethyltransferase, gene panB (PSPTO_0961), UniProt Q888Q5, EC 2.1.2.11
  (6R)-5,10-methylene-5,6,7,8-tetrahydrofolate + 3-methyl-2-oxobutanoate + H2O = 2-dehydropantoate + (6S)-5,6,7,8-tetrahydrofolate [RHEA:11824]
  Cofactors: Mg(2+)
  Location: Cytoplasm
  Function: Catalyzes the reversible reaction in which hydroxymethyl group from 5,10-methylenetetrahydrofolate is transferred onto alpha-ketoisovalerate to form ketopantoate.
  Evidence for the pathway: by sequence model

Sub-pathway: (R)-pantothenate from (R)-pantoate and beta-alanine
Step 1 of 1: Pantothenate synthetase, gene panC (PSPTO_0960), UniProt Q888Q6, EC 6.3.2.1
  (R)-pantoate + beta-alanine + ATP = (R)-pantothenate + AMP + diphosphate + H(+) [RHEA:10912]
  Location: Cytoplasm
  Evidence for the pathway: by sequence model

Pathway: (R)-pantothenate biosynthesis (cofactor biosynthesis) in Pseudomonas syringae pv. tomato (strain ATCC BAA-871 / DC3000).
